Artemisinin-family drugs for cytokine storm in COVID-19
Cytokine Storm in COVID-19: The Current Evidence and Treatment Strategies. Yujun Tang, et al. Front Immunol. 2020;11:1708. PMC7365923, F1

Artemisinin-family drugs for cytokine storm in COVID-19. The dysregulation of the cytokine storm involves mainly APCs. TLR2 and TLR4 locate mainly outside macrophages, DCs, and granulocytes. Also, they are expressed within endosomes, play a role in recognizing bacteria and viruses. Through MyD88-dependent or TRIF-dependent pathway, TLR2 and TLR4 transmit signals for the activation of IRF3 and NF-κB to induce the type I interferon and cytokines. Besides, TLR2 leads to the activation of AP-1, which is responsible for the transcription of inflammatory cytokines. The cytokines target at the naïve T helper cell, to result in the naïve T helper cell to differentiate to Th1 cell and Th17 cell, subsequently to secrete the inflammatory cytokines and chemokines. Moreover, the IL-6, IL-8, and IL-10 secreted by monocytes and macrophages could activate cytokines receptors (i.e., IL-6R, IL-8R), lead to the activation of JAK-STAT signaling pathways and cell migration. The artemisinin-family drugs target at a variety of molecules (red and blueness nodes) in the inflammatory networks, such as NF-κB, IRF3, ERK (not shown in the figure), and RORγt, which inhibit the differentiation of inflammatory cells and the production of cytokines and chemokines. IL-10 is an anti-inflammatory cytokine. It could be secreted by virtually all immune cells, including macrophages, DCs, NK cells, T cells, and B cells. At the moment, the high concentration of IL-10 in severely ill patients with COVID-19 is a mystery. On the one hand, it might play a role in antagonizing the biological function induced by IL-6. On the other hand, the high concentration of IL-10 might contribute to the lymphocytes exhaustion. AP-1, activating protein-1; CCL, C-C motif chemokine ligand; CXCL, C-X-C motif chemokine ligand; IKK, IκB kinase; IFN, interferon; IRF3, interferon response factor 3; JAK, Janus kinase; JNK, Jun N-terminal kinase; MyD88, myeloid differentiation primary response protein 88; NF-κB, Nuclear factor κ B; NLPR3, NOD-, LRR- and pyrin domain-containing protein 3; MKK, Mitogen-activated protein kinase kinase; SMAD5, SMAD Family Member 5; RORγt, retinoic acid receptor-related orphan nuclear receptor gamma t; STAT, Signal transducer and activator of transcription; TAK1, TGFβ-activated kinase; T-bet, T-box transcription factor 21 (also known as TBX21); TLR, Toll-like receptor; TRAF, TNF receptor-associated factor; TRAM, TRIF-related adaptor molecule; TRIF, TIR domain–containing adaptor protein inducing interferon-β. IL, interleukin.

Automatic matches of the figure's words to Homo sapiens gene names (unchecked): TIRAP, CCL24, IFNG, STAT4, IL6, TRAF3, TRAF6, JAK2
